ACVR2A+TGFBR1
Organism: Homo sapiens

Ligands in cell-cell communication lists:
- GDF11 (Growth/differentiation factor 11): listed by CellChatDB (via LIANA), CellPhoneDB (via LIANA), Cellinker (via LIANA), ICELLNET (via LIANA), LIANA consensus, OmniPath ligrecextra; PMID 12414726, 16845371
- MSTN (Growth/differentiation factor 8): listed by CellChatDB (via LIANA), CellPhoneDB (via LIANA), Cellinker (via LIANA), LIANA consensus, OmniPath ligrecextra; PMID 27340210, 16330774